Reaction: H2O + dAMP <-> NH3 + dIMP (SABIO-RK)

Homo sapiens: AMP deaminase (EC 3.5.4.6), AMPD2 (Q01433). Source: Mechanism of deoxyadenosine-induced catabolism of adenine ribonucleotides in adenosine deaminase-inhibited human T lymphoblastoid cells (PMID 6283540).
  - H2O + dAMP => dIMP + NH3; tissue CEM cell; activated by ATP; pH 7, 37 °C; concentration(ATP) 0.001 M, Km(dAMP) 0.0024 M
  - dAMP + H2O => dIMP + NH3; tissue CEM cell; activated by dATP; pH 7, 37 °C; concentration(dATP) 0.001 M, Km(dAMP) 0.0024 M